MNXR177070: RXN-8085.c

Reaction: 24-hydroxy-beta-amyrin (MNXM1371719) + H(+) (MNXM1) + O2 (MNXM735438) + NADPH (MNXM738702) = NADP(+) (MNXM5) + soyasapogenol B (MNXM731989) + H2O (WATER)
Mass and charge balanced.
Compounds:
- 24-hydroxy-beta-amyrin (MNXM1371719; chebi:62459), C30H50O2, charge 0, SMILES CC1(C)CC[C@]2(C)CC[C@]3(C)C(=CC[C@@H]4[C@@]5(C)CC[C@H](O)[C@](C)(CO)[C@@H]5CC[C@]43C)[C@@H]2C1
- H(+) (MNXM1; mnx:PROTON), H, charge 1, SMILES [H+]
- O2 (MNXM735438; chebi:15379), O2, charge 0, SMILES O=O
- NADPH (MNXM738702; chebi:57783), C21H26N7O17P3, charge -4, SMILES NC(=O)C1=CN([C@@H]2O[C@H](COP(=O)([O-])OP(=O)([O-])OC[C@H]3O[C@@H](N4C=NC5=C4N=CN=C5N)[C@H](OP(=O)([O-])[O-])[C@@H]3O)[C@@H](O)[C@H]2O)C=CC1
- NADP(+) (MNXM5; chebi:58349), C21H25N7O17P3, charge -3, SMILES NC(=O)C1=CC=C[N+]([C@@H]2O[C@H](COP(=O)([O-])OP(=O)([O-])OC[C@H]3O[C@@H](N4C=NC5=C4N=CN=C5N)[C@H](OP(=O)([O-])[O-])[C@@H]3O)[C@@H](O)[C@H]2O)=C1
- soyasapogenol B (MNXM731989; chebi:9209), C30H50O3, charge 0, SMILES CC1(C)C[C@@H](O)[C@]2(C)CC[C@]3(C)C(=CC[C@@H]4[C@@]5(C)CC[C@H](O)[C@](C)(CO)[C@@H]5CC[C@]43C)[C@@H]2C1
- H2O (WATER; mnx:WATER), H2O, charge 0, SMILES [H]O[H]
EC numbers: 1.14.13.-

The same reaction in each source database:
- ModelSEED rxn24602 (RXN-8085.c): NADPH + O2 + H+ + 24-Hydroxy-beta-amyrin = H2O + NADP + Soyasapogenol B
